SOS

Organism: Homo sapiens

Reactions it takes part in:
PTPN11+GRB2 => SOS
SOS => GTPase HRas

Subunits:
Son of sevenless homolog 1 (SOS1, UniProt Q07889). Promotes the exchange of Ras-bound GDP by GTP
Son of sevenless homolog 2 (SOS2, UniProt Q07890). Promotes the exchange of Ras-bound GDP by GTP